Curated chemical-gene interactions, Comparative Toxicogenomics Database
Organism: Trichinella nativa

The compound results in decreased expression of protein:
- HSP70 (PMID 12410594)

Compound: Mebendazole (MeSH D008463)
